MNXR169420: reaction in the MetaNetX namespace

Reaction: reduced [NADPH--hemoprotein reductase] + (5Z,8Z,11Z,14Z)-eicosatetraenoate + O2 = oxidized [NADPH--hemoprotein reductase] + 16-hydroxy-(5Z,8Z,11Z,14Z)-eicosatetraenoate + H2O
Not balanced or not checked.

The same reaction in each source database:
- Rhea 49972: (5Z,8Z,11Z,14Z)-eicosatetraenoate + reduced [NADPH--hemoprotein reductase] + O2 = 16-hydroxy-(5Z,8Z,11Z,14Z)-eicosatetraenoate + oxidized [NADPH--hemoprotein reductase] + H2O + H(+)
